Possible Homo sapiens genes, matched automatically to the figure's text: NF2, MST1, SAV1, SH3BGRL2, LATS1, RHO, VHL, SIAH2, EMP1, NOX4, GPRC5A, EPO
Possible Mus musculus genes, matched automatically to the figure's text: Nf2, Mst1, Sav1, Sh3bgrl2, Lats1, Rho, Vhl, Siah2, Yap1, Emp1, Nox4, Gprc5a, Epo

Caption: Interaction between Hippo and VHL pathway.The Hippo pathway (elements in green) is frequently dysregulated in ccRCC. The proteins RASSF, whose inactivation by promoter methylation is associated with poor prognosis [34,37], and NF2, frequently mutated in certain subtypes of renal carcinoma [[46], [48]], positively regulate the MST1/5-SAV1 complex. Decreased expression of SAV1 is associated with high-grade carcinomas [56]. The MST1/5-SAV1 complex phosphorylates LATS1/2, whose methylation and inactivation are documented in ccRCC [[67], [68]]. Loss of LATS1/2 in adult renal epithelium leads to the development of renal carcinoma [69]. LATS1/2 phosphorylates the effectors YAP-1 and TAZ, whose overexpression is correlated with poor prognosis [[66], [74],76]. The 14–3–3 protein sequesters phosphorylated YAP/TAZ in the cytoplasm, leading to their degradation. The non-phosphorylated forms translocate to the nucleus where they act as transcriptional co-activators, regulating cell proliferation, survival, metastasis, and immune evasion [55,73].The VHL pathway (elements in pink) interacts with the Hippo pathway. Under normoxic conditions, pVHL targets HIF-1α for degradation [19]. Under hypoxic conditions or in the presence of VHL mutations, HIF-1α accumulates and regulates the expression of pro-angiogenic genes [21]. The ubiquitin ligase SIAH2 regulates the activation of the Hippo pathway under hypoxic conditions [111]. YAP-1 and HIF-1α cooperate to regulate VEGF expression and angiogenesis [[105], [112]]. The hypoxia-regulated GPRC5A receptor activates YAP [11], while VEGFR also regulates the Hippo pathway [15].TAZ regulates ferroptosis in ccRCC [75], a process dependent on lipid metabolism [107]. SH3BGRL2 inhibits growth and metastasis via activation of the Hippo pathway [71]. TAZ also regulates PD-L1 expression, influencing immune evasion [78].ccRCC: clear cell renal cell carcinoma EMP1: Epithelial membrane protein 1 EPO: Erythropoiesis GPRC5A: G Protein-coupled Receptor class C group 5 member A GTPase: guanosine triphosphatase HIF: hypoxia inducible factor LATS1/2: Large Tumor Suppressor Kinase 1/2 MAP4Ks: Mitogen-activated protein kinase MOB1A et 1B: Mps One Binder Kinase Activator-Like 1A et 1B MST 1/5: Mammalian STE20-Like Protein Kinase 1/5 NDR1/2: nuclear dbf2-related kinase NF2: Merlin protein NOX4: NADPH Oxidase 4 PD-1: Programmed cell Death Protein 1 PDGF: Platelet Derived Growth Factor RASSF1: Ras Associated Domain Family 1 SAV1: Salvador Family WW Domain Containing Protein 1 SH3BGRL2: SH3-Binding Glutamate-Rich Protein-like 2 SIAH1 et 2: Siah E3 Ubiquitin Protein Ligase 1 et 2 TAZ: Transcriptionnal co activator with pdZ binding motif VEGF: Vascular Endothelial Growth Factor VHL: Von Hippel-Lindau YAP1: Yes Associated Protein 1
Paper: The Hippo pathway in clear cell renal cell carcinoma (ccRCC): a nexus with the VHL disruption?. T Waeckel, et al. Transl Oncol. 2026 Apr;66(NA). PMC12966756, F2
Pathway figure: Interaction between Hippo and VHL pathway
